MNXR201274: reaction in the MetaNetX namespace

Reaction: L-arginyl-[protein] (MNXM1090164) + NAD(+) (MNXM8) = ADP-riboxanated L-argininyl-[protein] (MNXM1563294) + nicotinamide (MNXM216) + NH4(+) (MNXM729302)
Not balanced or not checked.
Compounds:
- L-arginyl-[protein] (MNXM1090164; rheaG:10532)
- NAD(+) (MNXM8; chebi:57540), C21H26N7O14P2, charge -1, SMILES NC(=O)C1=CC=C[N+]([C@@H]2O[C@H](COP(=O)([O-])OP(=O)([O-])OC[C@H]3O[C@@H](N4C=NC5=C4N=CN=C5N)[C@H](O)[C@@H]3O)[C@@H](O)[C@H]2O)=C1
- ADP-riboxanated L-argininyl-[protein] (MNXM1563294; rheaG:17719)
- nicotinamide (MNXM216; chebi:17154), C6H6N2O, charge 0, SMILES NC(=O)C1=CC=CN=C1
- NH4(+) (MNXM729302; chebi:28938), H4N, charge 1, SMILES [H][N+]([H])([H])[H]

The same reaction in each source database:
- Rhea 69500: L-arginyl-[protein] + NAD(+) = ADP-riboxanated L-argininyl-[protein] + nicotinamide + NH4(+) + H(+)
